Organism: Corynebacteriaceae
Source: RegPrecise 3
Regulator type: Transcription factor
Genomes: Corynebacterium efficiens YS-314 (5 genes); Corynebacterium glutamicum ATCC 13032 (6 genes); Corynebacterium jeikeium K411 (6 genes); Corynebacterium urealyticum DSM 7109 (6 genes); Corynebacterium aurimucosum ATCC 700975 (6 genes); Corynebacterium amycolatum SK46 (3 genes)
Most common sites: ACATTGTTGAACAATCC, GGATTGTTCAACAATGT, AGATTGTTCAACAATCT, AGATTGTTGAACAATCT, GAATCGTTCAACAATTT, GGATTGTTGAACAACAT

Regulated gene orthologs, most conserved first:
- Cg1143 (Transcriptional regulator, GntR family): 6 of 6 genomes (CE1068, cg1143, jk0404, cur_1580, cauri_0589, CORAM0001_0543)
- COG1914 (Mn2+ and Fe2+ transporters of the NRAMP family): 6 of 6 genomes (CE1067, cg1142, jk0402, cur_1582, cauri_0587, CORAM0001_0544)
- COG1540 (Uncharacterized proteins, homologs of lactam utilization protein B): 6 of 6 genomes (CE1066, cg1141, jk0407, cur_1577, cauri_0592, CORAM0001_0545)
- COG4336 (hypothetical protein possibly connected to lactam utilization and allophanate hydrolase): 4 of 6 genomes (cg2803, jk0403, cur_1581, cauri_0588)
- alhAB (Putative allophanate hydrolase 2, subunits 1 and 2 fusion (EC 3.5.1.54)): 3 of 6 genomes (jk0406, cur_1578, cauri_0591)
- alhC (Urea carboxylase (EC 6.3.4.6)): 3 of 6 genomes (jk0405, cur_1579, cauri_0590)
- alhA (Putative allophanate hydrolase 2, subunit 1 (EC 3.5.1.54)): 2 of 6 genomes (CE1065, cg1140)
- alhB (Putative allophanate hydrolase 2, subunit 2 (EC 3.5.1.54)): 2 of 6 genomes (CE1064, cg1139)

Regulog: Cg1143 - Corynebacteriaceae
Regulator family: GntR/Others
